Organism: Synechocystis sp. (strain ATCC 27184 / PCC 6803 / Kazusa)

Member: Anaerobic magnesium-protoporphyrin IX monomethyl ester cyclase, gene bchE (slr0905), UniProt Q55373, EC 1.21.98.3
  Mg-protoporphyrin IX 13-monomethyl ester + 3 S-adenosyl-L-methionine + H2O = 3,8-divinyl protochlorophyllide a + 3 5'-deoxyadenosine + 3 L-methionine + 4 H(+) [RHEA:49096]
  Cofactors: [4Fe-4S] cluster, adenosylcob(III)alamin
  Evidence for the pathway: by similarity

Pathway: bacteriochlorophyll biosynthesis (light-independent) (porphyrin-containing compound metabolism) in Synechocystis sp. (strain ATCC 27184 / PCC 6803 / Kazusa).
